UFAs regulate stemness of ovarian cancer cells through NFKB
Unsaturated fatty acids regulate stemness of ovarian cancer cells through NF-κB. Alejandro Parrales, et al. Stem Cell Investig. 2017;4:49. PMC5460094, F1

UFAs regulate stemness of ovarian cancer cells through NF-κB. UFAs increase NF-κB activity, which upregulates mRNA expression of ALDHA1 and SCD1 desaturase. Increased SCD1 in turn promotes UFA synthesis from SFAs, forming a positive feedback. Inhibition of desaturases suppresses sphere formation with reduction in stem cell markers, although direct roles of UFAs in ovarian cancer stemness remain unclear. Thus, the UFA synthesis pathway regulates stemness of ovarian cancer cells, which can be responsible for cancer initiation, metastasis, drug resistance, and tumor relapse. UFA, unsaturated fatty acid; SFA, saturated fatty acid.

Automatic matches of the figure's words to Homo sapiens gene names (unchecked): RELA, SYT1, GORASP1, WNK1, NFKB1, ALDH1A1, SCD
